MNXR164794: reaction in the MetaNetX namespace

Reaction: a D-alanyl-[D-alanyl carrier protein] + 3-O-methylprotoansatrienin = a holo [D-alanyl carrier protein] + D-alanyl-3-O-methylprotoansatrienin
Mass and charge balanced.
EC numbers: 2.3.2.v

The same reaction in each source database:
- MetaCyc RXN-20415: a D-alanyl-[D-alanyl carrier protein] + 3-O-methylprotoansatrienin => a holo [D-alanyl carrier protein] + D-alanyl-3-O-methylprotoansatrienin
